MNXR133484: aldose reductase

Reaction: NADH (MNXM10) + 2-deoxy-D-galactose (MNXM1105861) = 2-Deoxy-D-galacitol (MNXM164127) + NAD(+) (MNXM8)
Not balanced or not checked.
Compounds:
- NADH (MNXM10; chebi:57945), C21H27N7O14P2, charge -2, SMILES NC(=O)C1=CN([C@@H]2O[C@H](COP(=O)([O-])OP(=O)([O-])OC[C@H]3O[C@@H](N4C=NC5=C4N=CN=C5N)[C@H](O)[C@@H]3O)[C@@H](O)[C@H]2O)C=CC1
- 2-deoxy-D-galactose (MNXM1105861; chebi:27411), C6H12O5, charge 0, SMILES O=CC[C@@H](O)[C@@H](O)[C@H](O)CO
- 2-Deoxy-D-galacitol (MNXM164127; sabiorkM:22929)
- NAD(+) (MNXM8; chebi:57540), C21H26N7O14P2, charge -1, SMILES NC(=O)C1=CC=C[N+]([C@@H]2O[C@H](COP(=O)([O-])OP(=O)([O-])OC[C@H]3O[C@@H](N4C=NC5=C4N=CN=C5N)[C@H](O)[C@@H]3O)[C@@H](O)[C@H]2O)=C1
EC numbers: 1.1.1.21 (aldose reductase)

The same reaction in each source database:
- SABIO-RK 7801: NADH + H+ + 2-Deoxy-D-galactose = NAD+ + 2-Deoxy-D-galacitol
